Pinoxaden: biotransformation pathway (enviPath, Eawag-Soil (single-step))

Under conditions of either 20 C and 40% MWHC or 25 C and 75% of 1/3 bar in the dark under aerobic conditions, pinoxaden (NOA 407855) degraded very rapidly with DT50 values of < 2days. Two major metabolites were formed. The principal metabolite was NOA 407854 (M2), which formed maximum observed concentrations of 10.8 - 89.74 % AR at between 1 - 3 days after application; the lowest value was unusually low, maximum observed formation generally being in excess of 50%, and this could have been related to a low microbial biomass on the particular soil. However the reason for this low value is not known. NOA 407854 (M2) forms by loss of pivalic acid from the parent compound; kinetic analysis indicates that 100% of pinoxaden (NOA 407855) is converted to NOA 407854 (M2). This metabolite then forms the metabolite NOA 447204 (M3) by hydroxylation of the pyrazole ring. NOA 447204 (M3) formed maximum concentrations of 5.4 - 30.6 % AR at times between 7 and 120 days after application of the parent compound. In some cases, the maximum concentration was reached at the end of the study. Kinetic analysis indicated that 10.5 – 35.2% of NOA 407854 (M2) was converted to NOA 447204 (M3). A supplementary study on one of the soils conducted under aerobic sterile conditions indicated that degradation of pinoxaden (NOA 407855) is not specifically dependent on microbial activity in soils, although it is possible that degradation under sterile conditions is very slightly slower compared to those under non-sterile conditions. However, it is likely that the degradation is mostly abiotic. It is also clear that degradation of metabolite NOA 407854 (M2) is principally microbially mediated, there being relatively little degradation from the peak formation of 92.6% at 14 DAT until the study end at 120 DAT (85.1% AR). Unextracted residues accounted for 27.8 – 63.4 % AR at 100 - 120 days, the majority of this associated with the humin or fulvic acid fraction. Mineralisation was significant during the course of the study in most soils. CO2 at 100 – 120 days after application ranged from 4.3 - 47.6 % AR.

Transformation steps:
1. CCC1=CC(=CC(=C1C2=C(N3CCOCCN3C2=O)OC(=O)C(C)(C)C)CC)C => CCC1=CC(=CC(=C1C2C(=O)N3CCOCCN3C2=O)CC)C
2. CCC1=CC(=CC(=C1C2C(=O)N3CCOCCN3C2=O)CC)C => CCC1=CC(=CC(=C1C2(C(=O)N3CCOCCN3C2=O)O)CC)C